anthranilate N-malonyltransferase
Rhea reaction RHEA:17557

Enzyme classification: EC 2.3.1.113, anthranilate N-malonyltransferase
Equation: anthranilate + malonyl-CoA = N-malonylanthranilate + CoA
Participants:
- anthranilate: CHEBI:16567; formula C7H6NO2, charge -1; SMILES Nc1ccccc1C(=O)[O-]
- malonyl-CoA [malonyl-CoA(5−)]: CHEBI:57384; formula C24H33N7O19P3S, charge -5; SMILES CC(C)(COP(=O)([O-])OP(=O)([O-])OC[C@H]1O[C@@H](n2cnc3c(N)ncnc32)[C@H](O)[C@@H]1OP(=O)([O-])[O-])[C@@H](O)C(=O)NCCC(=O)NCCSC(=O)CC(=O)[O-]
- N-malonylanthranilate: CHEBI:16872; formula C10H7NO5, charge -2; SMILES O=C([O-])CC(=O)Nc1ccccc1C(=O)[O-]
- CoA [coenzyme A(4−)]: CHEBI:57287; formula C21H32N7O16P3S, charge -4; SMILES CC(C)(COP(=O)([O-])OP(=O)([O-])OC[C@H]1O[C@@H](n2cnc3c(N)ncnc32)[C@H](O)[C@@H]1OP(=O)([O-])[O-])[C@@H](O)C(=O)NCCC(=O)NCCS
Reaction SMILES (left to right): NC1=C(C(=O)[O-])C=CC=C1.CC(C)(COP(=O)([O-])OP(=O)([O-])OC[C@H]1O[C@@H](N2C=NC3=C2N=CN=C3N)[C@H](O)[C@@H]1OP(=O)([O-])[O-])[C@@H](O)C(=O)NCCC(=O)NCCSC(=O)CC(=O)[O-]>>O=C([O-])CC(=O)NC1=C(C(=O)[O-])C=CC=C1.CC(C)(COP(=O)([O-])OP(=O)([O-])OC[C@H]1O[C@@H](N2C=NC3=C2N=CN=C3N)[C@H](O)[C@@H]1OP(=O)([O-])[O-])[C@@H](O)C(=O)NCCC(=O)NCCS
Status: approved, chemically balanced.
Gene Ontology function: GO:0047673 anthranilate N-malonyltransferase activity
Cross-references: MetaCyc ANTHRANILATE-N-MALONYLTRANSFERASE-RXN; KEGG R00989

Literature: PMID:6497391
